An enzyme class
Reactions measured:
- NAD+ + sn-Glycerol 3-phosphate <-> Glycerone phosphate + NADH + H+
- NAD+ + L-1-Fluorodeoxyglycerol 3-phosphate <-> NADH + H+ + 1-Fluoro-3-hydroxyacetonephosphate
- NADH + H+ + 1-Fluoro-3-hydroxyacetonephosphate <-> NAD+ + 1-Fluorodeoxyglycerol 3-phosphate
- NADH + H+ + 4-Hydroxy-3-oxobutylphosphonate <-> NAD+ + 3,4-Dihydroxybutylphosphonic acid
- NADP+ + sn-Glycerol 3-phosphate <-> Glycerone phosphate + H+ + NADPH
- NAD+ + Glycolate <-> NADH + H+ + Glyoxylate

EC 1.1.1.8, glycerol-3-phosphate dehydrogenase (NAD+) (SABIO-RK enzyme)
Other names: sn-glycerol-3-phosphate:NAD+ 2-oxidoreductase; alpha-glycerol phosphate dehydrogenase (NAD+); alpha-glycerophosphate dehydrogenase (NAD+); glycerol 1-phosphate dehydrogenase; glycerol phosphate dehydrogenase (NAD+); glycerophosphate dehydrogenase (NAD+); hydroglycerophosphate dehydrogenase; L-alpha-glycerol phosphate dehydrogenase; L-alpha-glycerophosphate dehydrogenase; L-glycerol phosphate dehydrogenase; L-glycerophosphate dehydrogenase (ambiguous); NAD+-alpha-glycerophosphate dehydrogenase; NAD+-dependent glycerol phosphate dehydrogenase; NAD+-dependent glycerol-3-phosphate dehydrogenase; NAD+-L-glycerol-3-phosphate dehydrogenase; NAD+-linked glycerol 3-phosphate dehydrogenase; NADH-dihydroxyacetone phosphate reductase; glycerol-3-phosphate dehydrogenase (NAD+); L-glycerol-3-phosphate dehydrogenase (ambiguous)
Class: Oxidoreductases > Acting on the CH-OH group of donors > With NAD(+) or NADP(+) as acceptor